Transcription factor: FOXJ3 (forkhead box J3)
Species: Homo sapiens
Database: CollecTRI
Content: signed transcription factor to target gene interactions collected from curated and text-mined resources

Activated targets (2):
- E2F1 (E2F transcription factor 1): GOA; PMID 22740631
- MEF2C (myocyte enhancer factor 2C): ExTRI, GEREDB, NTNU curated, SIGNOR; PMID 19914232
